SLC39A10: innate immunity interactions
Curated in InnateDB. Organism: Homo sapiens.

- SLC39A10 interacts with ELAVL1 (physical association; SLC39A10 rna). anti bait coimmunoprecipitation, epithelial cell, cervical cancer cell line, PMID 19322201